pyruvate fermentation to acetate III (MetaCyc pathway; reactions matched in BKMS-react)

1. pyruvate + CoA + oxidized ferredoxin = acetyl-CoA + CO2 + reduced ferredoxin + 2 H+
   enzyme: pyruvate synthase (EC 1.2.7.1); 2-oxoacid oxidoreductase (ferredoxin) (EC 1.2.7.11); 3-methyl-2-oxobutanoate dehydrogenase (ferredoxin) (EC 1.2.7.7)
   note: natural substrates, generic, protein
   ids: KEGG R01196; MetaCyc PYRUFLAVREDUCT-RXN; BRENDA BR29433
2. ATP + acetate + CoA = ADP + phosphate + acetyl-CoA
   enzyme: acetate-CoA ligase (EC 6.2.1.1) [Homo sapiens ACSS1, ACSS2, ACSS3, DIP2A; Mus musculus Acss1, Acss2, Acss3, Dip2a; Saccharomyces cerevisiae S288C ACS1, ACS2; Escherichia coli K-12 acs; Arabidopsis thaliana ACS, AAE7; Bacillus subtilis subsp. subtilis str. 168 acsA]; acetate-CoA ligase (ADP-forming) (EC 6.2.1.13); carboxylic acid-CoA ligase (NDP-forming) (EC 6.2.1.B11)
   note: natural substrates
   ids: KEGG R00229; MetaCyc ACETATE--COA-LIGASE-ADP-FORMING-RXN; SABIO-RK 180; BRENDA BR64
Gene names in square brackets are Swiss-Prot proteins with that EC number.